# PLSCR1, phospholipid scramblase 1 (Macaca mulatta)

Lipid-related gene in the LIPID MAPS Proteome Database (LMP014634). Gene ID 713232. UniProt F7DWS2.

Map Location: chromosome:2
GO function: calcium ion binding (ISS); CD4 receptor binding (ISS); epidermal growth factor receptor binding (ISS); phospholipid scramblase activity (ISS); RNA polymerase II core promoter proximal region sequence-specific DNA binding transcription factor activity involved in positive regulation of transcription (ISS); SH3 domain binding (ISS)
GO process: apoptotic process (ISS); defense response to virus (ISS); negative regulation of viral genome replication (ISS); phospholipid scrambling (ISS); positive regulation of DNA topoisomerase (ATP-hydrolyzing) activity (ISS); positive regulation of innate immune response (ISS); positive regulation of transcription from RNA polymerase II promoter (ISS); regulation of Fc receptor mediated stimulatory signaling pathway (ISS); regulation of mast cell activation (ISS); response to interferon-beta (IEA)
GO component: cytosol (ISS); extracellular matrix (ISS); extracellular vesicular exosome (IEA); Golgi apparatus (ISS); integral component of plasma membrane (ISS); membrane raft (ISS); nucleolus (ISS)
Domains: Scramblase